Pathway figure: The AKT signaling pathway contributes to treatment resistance against targeted therapies and chemotherapies in cancers
Paper: Molecular Mechanisms Underlying Autophagy-Mediated Treatment Resistance in Cancer. Cally J. Ho, et al. Cancers (Basel). 2019 Nov;11(11):1775. PMC6896088, Figure 4

Caption: The AKT signaling pathway contributes to treatment resistance against targeted therapies and chemotherapies in cancers. (a) BRAF inhibition (BRAFi) upregulates AKT activity in melanomas with concurrent PTEN loss and activating BRAFv600E mutations. This result in AKT-mediated inhibition of the transcription factor Forkhead Box O3A (FOXO3A), and reduces the transcriptional upregulation of its pro-apoptotic target gene, BIM. Combined pharmacological inhibition of BRAF activity and AKT activity, by PI3K inhibition, increases BIM expression and potentiates apoptosis, suggesting that AKT activity contributes to the resistance of BRAFV600E mutation-bearing melanomas to BRAFi []. (b) Activating mutations in the catalytic subunit of PI3K (PI3KCA) also contribute to resistance against chemotherapies in colorectal cancers through suppression of pro-apoptotic responses, and inhibition of PI3K can potentiate the cytotoxic effects of chemotherapy [].
